superpathway of glutathione metabolism (truncated γ-glutamyl cycle)

Organism: Saccharomyces cerevisiae S288C
Source: YeastPathways SGD 22.5

Identifier: PWY3O-114
Synonyms: glutathione metabolism
Pathway class: Cofactor, Carrier, and Vitamin Degradation; Reductant Biosynthesis
Sub-pathways: glutathione degradation; glutathione biosynthesis
Evidence: experimental
References: PMID 4144403, 12702279, 5076, 16102596, 10514563

Summary:
The tripeptide glutathione (GSH: L-γ-glutamyl-L-cysteinylglycine) is a prevalent intracellular thiol that is able to act as a cellular redox buffer due to its low redox potential (as reviewed in [PMID 12702279]). GSH is involved in many biological processes including: protein and DNA synthesis; amino acid transport; enzyme regulation; protection of cells against reactive oxygen compounds and free radicals, xenobiotics and heavy metals (as reviewed in [PMID 12702279]). GSH can also be used as a source of sulfur and cysteine in [PMID 1674526, 10514563].

Plants and animals metabolize GSH via the γ-glutamyl cycle. Whether or not this complete cycle exists in yeast and other microorganisms is open to debate [PMID 5076]. The two enzymes catalyzing the synthesis of GSH from its constituent amino acids, γ-glutamylcysteine synthetase (Gsh1p) and GSH synthetase (Gsh2p), are present in yeast (as reviewed in [PMID 12702279]). Yeast was also found to have γ-glutamyl transpeptidase (Ecm38p) and cysteinylglycine dipeptidase (CGase), two vacuolar-membrane-bound enzymes that are proposed to catalyze the complete hydrolysis of GSH to its constitutive amino acids [PMID 6143574, 11672438]. Although enzymatic activity for CGase was observed in S. cerevisiae, the open reading frame for CGase has yet to be identified in S. cerevisiae. The presence of the remaining two γ-glutamyl cycle enzymes, γ-glutamyl cyclotransferase and 5-oxoprolinase, is still in question [PMID 5076], suggesting that yeast may only have a truncated γ-glutamyl cycle.

S. cerevisiae also has been proposed to have an alternative pathway for degrading GSH that involves a novel GSH degradosomal protein complex comprised of the three gene products Dug1p, Dug2p, and Dug3p [PMID 17179087].

Reactions in order:
[glutathione biosynthesis]
1. L-cysteine + L-glutamate + ATP => H+ + γ-L-glutamyl-L-cysteine + phosphate + ADP (EC 6.3.2.2; GLUTCYSLIG-RXN)
   enzyme: gamma-glutamylcysteine synthetase, encoded by GSH1 (YJL101C)
2. glycine + γ-L-glutamyl-L-cysteine + ATP => H+ + glutathione + phosphate + ADP (EC 6.3.2.3; GLUTATHIONE-SYN-RXN)
   enzyme: glutathione synthetase, encoded by GSH2 (YOL049W)
[glutathione degradation]
3. glutathione + a proteinogenic amino acid => L-cysteinylglycine + an α-(γ-L-glutamyl)-L-amino acid (EC 2.3.2.2; RXN-6601)
   enzyme: gamma-glutamyltransferase, encoded by ECM38 (YLR299W)
4. L-cysteinylglycine + H2O => L-cysteine + glycine (EC 3.4.13.18; RXN-6622)
   enzyme: Cys-Gly metallodipeptidase, encoded by DUG1 (YFR044C); cofactors: Zn2+, Mn2+; Km L-cysteinylglycine 400 µM; evidence: experimental, PMID 19346245, 17179087, 22277648. Note: Dug1p is a member of the metallopeptidase M20A family  Catalytic parameter in the presence of Zn2+ [PMID 19346245]  Km = 0.8 mM Kcat = 76.9 s^-1

Genes (4): GSH1, GSH2, ECM38, DUG1
